Pathway: phospholipid metabolism
Organism: Clostridium novyi (strain NT)

Class: Lipid metabolism

Member: Phosphate acyltransferase, gene plsX (NT01CX_2221), UniProt A0Q0Z2, EC 2.3.1.274
  a fatty acyl-[ACP] + phosphate = an acyl phosphate + holo-[ACP] [RHEA:42292]
  Location: Cytoplasm
  Evidence for the pathway: by sequence model
